V-type H+-transporting ATPase subunit C
KEGG ortholog K02148
Symbol: ATPeV1C, ATP6C

Pathways:
* Oxidative phosphorylation (map00190)
* Metabolic pathways (map01100)
* Lysosome (map04142)
* Phagosome (map04145)
* mTOR signaling pathway (map04150)
* Synaptic vesicle cycle (map04721)
* Collecting duct acid secretion (map04966)
* Vibrio cholerae infection (map05110)
* Epithelial cell signaling in Helicobacter pylori infection (map05120)
* Human papillomavirus infection (map05165)
* Rheumatoid arthritis (map05323)

Modules:
* V-type ATPase, eukaryotes (M00160)

Genes in model organisms:
* Homo sapiens (human): ATP6V1C2, ATP6V1C1
* Mus musculus (house mouse): Atp6v1c1, Atp6v1c2
* Drosophila melanogaster (fruit fly): Vha44
* Caenorhabditis elegans (nematode): vha-11
* Saccharomyces cerevisiae (budding yeast): VMA5
* Arabidopsis thaliana (thale cress): DET3
* Rattus norvegicus (rat): Atp6v1c1, Atp6v1c2
* Danio rerio (zebrafish): atp6v1c2, atp6v1c1a, atp6v1c1b
* Schizosaccharomyces pombe (fission yeast): vma5
* Oryza sativa japonica (Japanese rice): 4339800

Cross-references:
* TC: 3.A.2.2

References:
* Oka T and Futai M. Requirement of V-ATPase for ovulation and embryogenesis in Caenorhabditis elegans. J Biol Chem 275:29556-61 (2000) doi:10.1074/jbc.M002756200
* van Hille B et al. Cloning and tissue distribution of subunits C, D, and E of the human vacuolar H(+)-ATPase. Biochem Biophys Res Commun 197:15-21 (1993) PMID:8250920
* Smith AN et al. Molecular cloning and characterization of novel tissue-specific isoforms of the human vacuolar H(+)-ATPase C, G and d subunits, and their evaluation in autosomal recessive distal renal tubular acidosis. Gene 297:169-77 (2002) doi:10.1016/S0378-1119(02)00884-3
